Organism: Homo sapiens
Source: CORUM
Purification: cosedimentation in solution
Reference: PMID 16325183

Subunits (5):
- ASB7 (ankyrin repeat and SOCS box containing 7): Ankyrin repeat and SOCS box protein 7
- CUL5 (cullin 5): Cullin-5
- ELOB (elongin B): Elongin-B
- ELOC (elongin C): Elongin-C
- RNF7 (ring finger protein 7): RING-box protein 2

Complex: Ubiquitin E3 ligase (ASB7, TCEB1, TCEB2, CUL5, RNF7)
Ubiquitin E3 ligases covalently attach ubiquitin to a lysine residue on a target protein. Polyubiquitination marks proteins for degradation by the proteasome. The presence of Elongin BC was predicted by the authors but has not been shown experimentally.
Synonyms: Asb7-Elongin BC-Cul5-Rbx2 complex
Functions: protein binding; ubiquitin-dependent protein catabolic process; protein ubiquitination
